Sik1 (salt inducible kinase 1)
Mus musculus, PhosphoSitePlus regulatory sites

Protein type: EC 2.7.11.1; KINASE; Kinase, protein; Motility/polarity/chemotaxis; Protein kinase, CAMK; Protein kinase, Ser/Thr (non-receptor); Tumor suppressor
UniProt: Q60670

Modified sites with a known effect (3):
- T182 phosphorylation: KPGEPLStWCGSPPY | domain Pkinase | function: enzymatic activity, induced | note: regulates CAMP levels and insulin secretion | PMID 25918234
- T475 phosphorylation: GSTGRRHtLAEVSTH | function: protein stabilization; intracellular localization | PMID 23256157
- S577 phosphorylation: FQEGRRAsDTSLTQG | function: molecular association, regulation; intracellular localization | process: transcription, induced; signaling pathway regulation; transcription, altered | protein binding: 14-3-3 beta (induced) | note: PKA-SIK signaling for the regulation of sleep need | PMID 12200423; 12530631; 32457359
